Vmn2r65 (MGI:MGI:3642776)
GO-CAM causal activity model. Organism: Mus musculus.

Annotated activities:
- Vmn2r65 has G protein-coupled olfactory receptor activity; occurs in vomeronasal sensory neuron [genetic interaction: PMID 29465786]
- Vmn2r65 acts causally upstream of or within neuron differentiation [genetic interaction: PMID 29465786]